Regulon: NiaR regulon
Organism: Bacillus licheniformis DSM 13
Source: RegPrecise 3
Regulator type: Transcription factor
Regulation mode: repressor
Size: 6 genes in 3 operons
Method: comparative genomics reconstruction; positions are relative to the first gene's start codon
Biological process: NAD biosynthesis
Effector: Niacin
Regulator family: NiaR
Regulator locus tag: BLi02916
Regulog: NiaR - Bacillales

Regulated operons:
- niaP. Site: CAAAAGTGTAAAGACAGGTGTA at -71 (score 5.4). Genes: niaP (BLi00841): Niacin transporter NiaP.
- nifS-niaR. Site: TACATGTGTCTTGACACCTATA at -80 (score 6.6). Genes: nifS (BLi02915): Cysteine desulfurase (EC 2.8.1.7); niaR (BLi02916): NAD biosynthesis transcription regulator, HTH_11 family.
- nadB-nadC-nadA. Site: TATAGGTGTCAAGACACATGTA at -42 (score 6.6). Genes: nadB (BLi02914): L-aspartate oxidase (EC 1.4.3.16); nadC (BLi02913): Probable nicotinate-nucleotide pyrophosphorylase [carboxylating] (EC 2.4.2.19); nadA (BLi02912): Quinolinate synthetase (EC 4.1.99.-).
